Syne2 (MGI:MGI:2449316)
GO-CAM causal activity model. Organism: Mus musculus.

Annotated activities:
- Syne2 acts causally upstream of or within protein localization to nucleus [PMID 18477613]
- Syne2 acts causally upstream of or within fibroblast migration [PMID 18477613]
- Syne2 acts causally upstream of or within nuclear envelope organization [PMID 18477613]
- Syne2 acts causally upstream of or within establishment or maintenance of cell polarity [PMID 18477613]
Other statements:
- Syne2 (located in Z disc (part of muscle cell)) [PMID 15671068]
- Syne2 (located in myofibril (part of muscle cell)) [PMID 15671068]
- Syne2 (located in nuclear envelope (part of cerebral cortex; part of neuron)) [PMID 20457914]
- Syne2 (located in nuclear envelope (part of myoblast)) [PMID 15671068]
- Syne2 (located in nuclear envelope) [GO_REF:0000008]
- Syne2 (located in nuclear envelope) [PMID 18477613]
- Syne2 (located in nuclear membrane) [PMID 22349700]